CDP-diacylglycerol biosynthesis in Chlamydia pneumoniae (Chlamydophila pneumoniae)

Class: Phospholipid metabolism

Sub-pathway: CDP-diacylglycerol from sn-glycerol 3-phosphate
Step 3 of 3: Phosphatidate cytidylyltransferase, gene cdsA (CPn_0567), UniProt Q9Z7Y6, EC 2.7.7.41
  a 1,2-diacyl-sn-glycero-3-phosphate + CTP + H(+) => a CDP-1,2-diacyl-sn-glycerol + diphosphate [RHEA:16229]
  Location: Cell membrane; Multi-pass membrane protein
  Evidence for the pathway: by similarity
